Caption: Gn and Ugn, endogenous hormones of the gastrointestinal tract, activate GC-C, which is expressed on the surface of intestinal cells along the entire length of the intestines. Gn/Ugn binds to the GC-C receptor resulting in the stimulation of the intracellular production of cGMP. cGMP as a second messenger activates cGMP-dependent PKG II, cross-activates cAMP-dependent protein kinase (PKA) and inhibits a cAMP-specific phosphodiesterase (PDE III). Inhibition of PDE III regulates the action of the apical Na+/H+ exchanger 3 (NHE3), which causes the decreased absorption of Na+. Moreover, PKGII and PKA phosphorylate CFTR, increasing its chloride-secreting activity, exchanging Cl− for HCO3−, and inducing an increase of bicarbonate secretion. The high concentration of electrolytes in the intestinal lumen results in water influx into the intestine.
Paper: Expression of guanylate cyclase-C, guanylin, and uroguanylin is downregulated proportionally to the ulcerative colitis disease activity index. Danfeng Lan, et al. Sci Rep. 2016;6:25034. PMC4850406, F4
Pathway figure: Expression of guanylate cyclase-C, guanylin, and uroguanylin is downregulated proportionally to the ulcerative colitis disease activity index
